propiconazole
Oncorhynchus mykiss, Comparative Toxicogenomics Database, MeSH C045950

Propiconazole results in decreased activity of protein:
- CAT, GSR (PMID 20193671)
- CYP19A1, CYP19A2 (PMID 17081805)
